PVA (cpd11793) in ModelSEED biochemistry

formula C2H4OR2, charge 0, mass 46.0

Synonyms: Polyvinyl alcohol

KEGG C00980

Consumed in:
- O2 + PVA <=> H2O2 + Oxidized polyvinyl alcohol (rxn06319, EC 1.1.3.30)
- A + PVA <=> AH2 + Oxidized polyvinyl alcohol (rxn06320, EC 1.1.2.6, 1.1.99.23)
- Cytochrome c3+ + PVA <=> H+ + Cytochrome c2+ + Oxidized polyvinyl alcohol (rxn39379)